MNXR97275: Digalatcosyldiacylglycerol 16-carbon delta4-desaturase (18:2(9Z,12Z)/16:3(4Z,7Z,10Z))

Reaction: Digalactosyldiacylglycerol (1-(9Z,12Z)-octadecadienoyl,2-(7Z,10Z)-hexadecadienoyl, 18:2(9Z,12Z)/16:2(7Z,10Z)) + an oxidized ferredoxin [iron-sulfur] cluster + O2 + 4 NADPH = Digalactosyldiacylglycerol (1-(9Z,12Z)-octadecadienoyl,2-(4Z,7Z,10Z)-hexadecatrienoyl, 18:2(9Z,12Z)/16:3(4Z,7Z,10Z)) + a reduced ferredoxin [iron-sulfur] cluster + 4 NADP(+) + 2 H2O
Not balanced or not checked.
Compounds:
- Digalactosyldiacylglycerol (1-(9Z,12Z)-octadecadienoyl,2-(7Z,10Z)-hexadecadienoyl, 18:2(9Z,12Z)/16:2(7Z,10Z)) (MNXM145899; biggM:dgdg1829Z12Z1627Z10Z)
- an oxidized ferredoxin [iron-sulfur] cluster (MNXM178; metacycM:Oxidized-ferredoxins), Fe2S2*8, charge 2, SMILES [*][*][Fe+3]1([*][*])[S-2][Fe+3]([*][*])([*][*])[S-2]1
- O2 (MNXM735438; chebi:15379), O2, charge 0, SMILES O=O
- NADPH (MNXM738702; chebi:57783), C21H26N7O17P3, charge -4, SMILES NC(=O)C1=CN([C@@H]2O[C@H](COP(=O)([O-])OP(=O)([O-])OC[C@H]3O[C@@H](N4C=NC5=C4N=CN=C5N)[C@H](OP(=O)([O-])[O-])[C@@H]3O)[C@@H](O)[C@H]2O)C=CC1
- Digalactosyldiacylglycerol (1-(9Z,12Z)-octadecadienoyl,2-(4Z,7Z,10Z)-hexadecatrienoyl, 18:2(9Z,12Z)/16:3(4Z,7Z,10Z)) (MNXM146273; biggM:dgdg1829Z12Z1634Z7Z10Z)
- a reduced ferredoxin [iron-sulfur] cluster (MNXM169; metacycM:Reduced-ferredoxins), Fe2S2*8, charge 1, SMILES [*][*][Fe+2]1([*][*])[S-2][Fe+3]([*][*])([*][*])[S-2]1
- NADP(+) (MNXM5; chebi:58349), C21H25N7O17P3, charge -3, SMILES NC(=O)C1=CC=C[N+]([C@@H]2O[C@H](COP(=O)([O-])OP(=O)([O-])OC[C@H]3O[C@@H](N4C=NC5=C4N=CN=C5N)[C@H](OP(=O)([O-])[O-])[C@@H]3O)[C@@H](O)[C@H]2O)=C1
- H2O (WATER; mnx:WATER), H2O, charge 0, SMILES [H]O[H]

The same reaction in each source database:
- BiGG DGDGD4DS1829Z12Z1634Z7Z10Z (Digalatcosyldiacylglycerol 16-carbon delta4-desaturase (18:2(9Z,12Z)/16:3(4Z,7Z,10Z))): Digalactosyldiacylglycerol (1-(9Z,12Z)-octadecadienoyl,2-(4Z,7Z,10Z)-hexadecatrienoyl, 18:2(9Z,12Z)/16:3(4Z,7Z,10Z)) + Reduced ferredoxin + 2 H2O H2O + 4 Nicotinamide adenine dinucleotide phosphate = Digalactosyldiacylglycerol (1-(9Z,12Z)-octadecadienoyl,2-(7Z,10Z)-hexadecadienoyl, 18:2(9Z,12Z)/16:2(7Z,10Z)) + Oxidized ferredoxin + 4 Nicotinamide adenine dinucleotide phosphate - reduced + O2 O2
- ModelSEED rxn34893 (digalatcosyldiacylglycerol 16-carbon delta4-desaturase (18:2(9Z,12Z)/16:3(4Z,7Z,10Z)); R_DGDGD4DS1829Z12Z1634Z7Z10Z): 4 NADPH + O2 + Oxidizedferredoxin + Digalactosyldiacylglycerol (1-(9Z,12Z)-octadecadienoyl,2-(7Z,10Z)-hexadecadienoyl, 18:2(9Z,12Z)/16:2(7Z,10Z)) = 2 H2O + 4 NADP + Reducedferredoxin + Digalactosyldiacylglycerol (1-(9Z,12Z)-octadecadienoyl,2-(4Z,7Z,10Z)-hexadecatrienoyl, 18:2(9Z,12Z)/16:3(4Z,7Z,10Z))
